Mitoxantrone (part 1 of 2)
Homo sapiens, Comparative Toxicogenomics Database, MeSH D008942

Mitoxantrone results in decreased expression of mRNA:
- ACTA1, ANK2, ATP1A2, CACNA1G, CACNA2D2, CAVIN4, CKM, CORIN, DMD, ERBB3, HRC, IRX4, JAK2, KCNH2, KCNQ1, LDB3, MYH6, MYH7, MYOM2, NRAP, PPP1R3A, PRDM16, PYGM, RYR2, SCN2B, SCN5A, TNNT1 (PMID 26537877)
- BCL2, MYC (PMID 8219202)
- ATM (PMID 22832221)

Mitoxantrone results in increased expression of mRNA:
- BAX, DUSP4, FAS, GDF15, GPX1, KCNJ2, PRKX, ZMAT3 (PMID 26537877)
- ABCG2 (PMID 15239124)
- JUN (PMID 8219202)

Mitoxantrone results in increased expression of protein:
- ABCB1, ABCG2 (PMID 15239124)
- BIRC5 (PMID 16638212)
- FAS (PMID 9676859)
- H2AX (PMID 24994473)

Mitoxantrone results in increased activity of protein:
- CASP3, CASP6, CASP7, CASP8, CASP9 (PMID 12948851)

Mitoxantrone results in decreased expression of protein:
- ATG5, BECN1 (PMID 36216988)
- BIRC2, XIAP (PMID 15359644)

Mitoxantrone results in decreased activity of protein:
- CYP1A1, CYP1B1 (PMID 33814510)
- NR3C1 (PMID 19255438)

Mitoxantrone results in increased expression of mRNA alternative form:
- CASP2 (PMID 14757846)
- RARB (PMID 17608728)

Mitoxantrone affects the mutagenesis of gene:
- PML, RARA (PMID 19884644)

Mitoxantrone affects the expression of mRNA:
- BIRC5 (PMID 16638212)

Mitoxantrone results in increased splicing of mRNA:
- CASP2 (PMID 14757846)

Mitoxantrone results in increased phosphorylation of protein:
- H2AX (PMID 19738048)

Mitoxantrone affects the expression of protein:
- SQSTM1 (PMID 36216988)

Mitoxantrone metabolite results in decreased expression of protein:
- SQSTM1 (PMID 36216988)

Mitoxantrone affects the activity of protein:
- TP53 (PMID 35435491)

Mitoxantrone affects the localization of protein:
- XIAP (PMID 15359644)

Interactions in context:
- ABCA1 protein affects the susceptibility to Mitoxantrone (PMID 16217747)
- 3-(6-isobutyl-9-methoxy-1,4-dioxo-1,2,3,4,6,7,12,12a-octahydropyrazino(1',2'-1,6)pyrido(3,4-b)indol-3-yl)propionic acid tert-butyl ester inhibits the reaction [ABCG2 protein results in increased export of Mitoxantrone] (PMID 16442095)
- 3-(6-isobutyl-9-methoxy-1,4-dioxo-1,2,3,4,6,7,12,12a-octahydropyrazino(1',2'-1,6)pyrido(3,4-b)indol-3-yl)propionic acid tert-butyl ester inhibits the reaction [ABCG2 protein results in increased transport of Mitoxantrone] (PMID 18834354)
- [3-(6-isobutyl-9-methoxy-1,4-dioxo-1,2,3,4,6,7,12,12a-octahydropyrazino(1',2'-1,6)pyrido(3,4-b)indol-3-yl)propionic acid tert-butyl ester results in decreased activity of ABCG2 protein] inhibits the reaction [Folic Acid deficiency results in decreased susceptibility to Mitoxantrone] (PMID 18623116)
- [3-(6-isobutyl-9-methoxy-1,4-dioxo-1,2,3,4,6,7,12,12a-octahydropyrazino(1',2'-1,6)pyrido(3,4-b)indol-3-yl)propionic acid tert-butyl ester results in decreased activity of ABCG2 protein] which results in decreased export of Mitoxantrone (PMID 34896433)
- [5-Methoxypsoralen results in decreased activity of ABCG2 protein] which results in decreased export of and results in increased abundance of Mitoxantrone (PMID 29079042)
- ABCG2 gene mutant form results in increased export of and results in decreased susceptibility to Mitoxantrone (PMID 18829547)
- ABCG2 mutant form inhibits the reaction [ERBB2 results in decreased susceptibility to Mitoxantrone] (PMID 21712253)
- ABCG2 protein affects the export of Mitoxantrone (PMID 15695404)
- ABCG2 protein affects the susceptibility to Mitoxantrone (PMID 24994473)
- ABCG2 protein affects the transport of Mitoxantrone (PMID 15875186, 17032904)
- ABCG2 protein affects the uptake of Mitoxantrone (PMID 15640379)
- ABCG2 protein results in decreased abundance of Mitoxantrone (PMID 12869632)
- ABCG2 protein results in decreased susceptibility to Mitoxantrone (PMID 10606239, 17032904, 38367674)
- ABCG2 protein results in increased export of and results in decreased susceptibility to Mitoxantrone (PMID 18829547)
- ABCG2 protein results in increased export of Mitoxantrone (PMID 16442095, 16636798, 19428349)
- ABCG2 protein results in increased susceptibility to Mitoxantrone (PMID 16954373)
- ABCG2 protein results in increased transport of Mitoxantrone (PMID 18834354, 22892056)
- Beclomethasone inhibits the reaction [ABCG2 protein results in increased export of Mitoxantrone] (PMID 16442095)
- Cadmium Chloride inhibits the reaction [ABCG2 protein results in increased transport of Mitoxantrone] (PMID 22892056)
- Chlorpromazine inhibits the reaction [ABCG2 protein results in increased transport of Mitoxantrone] (PMID 18834354)
- chrysin inhibits the reaction [ABCG2 protein results in increased secretion of Mitoxantrone] (PMID 17093006)
- Clozapine inhibits the reaction [ABCG2 protein results in increased transport of Mitoxantrone] (PMID 18834354)
- Cyclosporine inhibits the reaction [ABCG2 protein results in increased export of Mitoxantrone] (PMID 16636798)
- Dactinomycin inhibits the reaction [Mitoxantrone results in increased expression of ABCG2 mRNA] (PMID 20019844)
- desisobutyrylciclesonide inhibits the reaction [ABCG2 protein results in increased export of Mitoxantrone] (PMID 16442095)
- [ERBB2 results in increased expression of ABCG2] which results in decreased susceptibility to Mitoxantrone (PMID 21712253)
- Erlotinib Hydrochloride inhibits the reaction [ABCG2 gene mutant form results in decreased susceptibility to Mitoxantrone] (PMID 18829547)
- Erlotinib Hydrochloride inhibits the reaction [ABCG2 protein results in decreased susceptibility to Mitoxantrone] (PMID 18829547)
- [Folic Acid deficiency results in increased expression of ABCG2 protein] which results in decreased susceptibility to Mitoxantrone (PMID 18623116)
- GSK 1363089 inhibits the reaction [ABCG2 protein results in decreased susceptibility to Mitoxantrone] (PMID 38367674)
- [GSK 1363089 results in decreased activity of ABCG2 protein] which results in decreased export of Mitoxantrone (PMID 38367674)
- Haloperidol inhibits the reaction [ABCG2 protein results in increased transport of Mitoxantrone] (PMID 18834354)
- Lapatinib inhibits the reaction [ABCG2 gene mutant form results in increased export of and results in decreased susceptibility to Mitoxantrone] (PMID 18829547)
- Lapatinib inhibits the reaction [ABCG2 protein results in increased export of and results in decreased susceptibility to Mitoxantrone] (PMID 18829547)
- [Methoxsalen results in decreased activity of ABCG2 protein] which results in decreased export of and results in increased abundance of Mitoxantrone (PMID 29079042)
- [MLN 8237 affects the activity of ABCG2 protein] which affects the export of Mitoxantrone (PMID 34896433)
- Mometasone Furoate inhibits the reaction [ABCG2 protein results in increased export of Mitoxantrone] (PMID 16442095)
- Novobiocin inhibits the reaction [[5-Methoxypsoralen results in decreased activity of ABCG2 protein] which results in decreased export of and results in increased abundance of Mitoxantrone] (PMID 29079042)
- Novobiocin inhibits the reaction [[Methoxsalen results in decreased activity of ABCG2 protein] which results in decreased export of and results in increased abundance of Mitoxantrone] (PMID 29079042)
- [Novobiocin results in decreased activity of ABCG2 protein] which results in decreased export of Mitoxantrone (PMID 38367674)
- Olanzapine inhibits the reaction [ABCG2 protein results in increased transport of Mitoxantrone] (PMID 18834354)
- oxfendazole inhibits the reaction [ABCG2 protein affects the transport of Mitoxantrone] (PMID 15703302)
- Paliperidone Palmitate inhibits the reaction [ABCG2 protein results in increased transport of Mitoxantrone] (PMID 18834354)
- Porphyrins inhibits the reaction [ABCG2 protein results in increased export of Mitoxantrone] (PMID 34717915)
- Protons promotes the reaction [ABCG2 protein results in decreased susceptibility to Mitoxantrone] (PMID 17032904)
- Quetiapine Fumarate inhibits the reaction [ABCG2 protein results in increased transport of Mitoxantrone] (PMID 18834354)
- Risperidone inhibits the reaction [ABCG2 protein results in increased transport of Mitoxantrone] (PMID 18834354)
- tryptoquivaline inhibits the reaction [ABCG2 gene mutant form results in increased export of and results in decreased susceptibility to Mitoxantrone] (PMID 18829547)
- tryptoquivaline inhibits the reaction [ABCG2 protein affects the uptake of Mitoxantrone] (PMID 15640379)
- tryptoquivaline inhibits the reaction [ABCG2 protein results in increased export of and results in decreased susceptibility to Mitoxantrone] (PMID 18829547)
- tryptoquivaline inhibits the reaction [ABCG2 protein results in increased export of Mitoxantrone] (PMID 19428349)
- ACSL3 protein affects the susceptibility to Mitoxantrone (PMID 16217747)
- ACTG2 protein affects the susceptibility to Mitoxantrone (PMID 16217747)
- ADARB1 protein affects the susceptibility to Mitoxantrone (PMID 16217747)
- AGPAT5 protein affects the susceptibility to Mitoxantrone (PMID 16217747)
- AHCYL1 protein affects the susceptibility to Mitoxantrone (PMID 16217747)
- ALDH2 protein affects the susceptibility to Mitoxantrone (PMID 16217747)
- AMOTL1 mRNA affects the susceptibility to Mitoxantrone (PMID 16044152)
- APOBEC3C protein affects the susceptibility to Mitoxantrone (PMID 16217747)
- ASNS protein affects the susceptibility to Mitoxantrone (PMID 16217747)
- ASS1 protein affects the susceptibility to Mitoxantrone (PMID 16217747)
- ATP7A protein results in decreased susceptibility to Mitoxantrone (PMID 17510416)
- BACE2 protein affects the susceptibility to Mitoxantrone (PMID 16217747)
- BBX protein affects the susceptibility to Mitoxantrone (PMID 16217747)
- BCAM protein affects the susceptibility to Mitoxantrone (PMID 16217747)
- BCL2 protein inhibits the reaction [Mitoxantrone results in increased activity of CASP3 protein] (PMID 8840993)
- BCL2 protein inhibits the reaction [Mitoxantrone results in increased degradation of PARP1 protein] (PMID 8840993)
- [Cladribine co-treated with Cyclophosphamide co-treated with Mitoxantrone] results in decreased expression of BCL2 protein (PMID 15582267)
- BCL2L1 protein inhibits the reaction [Mitoxantrone results in increased activity of CASP3 protein] (PMID 8840993)
- BCL2L1 protein inhibits the reaction [Mitoxantrone results in increased degradation of PARP1 protein] (PMID 8840993)
- BMP7 protein affects the susceptibility to Mitoxantrone (PMID 16217747)
- BST2 protein affects the susceptibility to Mitoxantrone (PMID 16217747)
- BTBD3 protein affects the susceptibility to Mitoxantrone (PMID 16217747)
- CAMK2N1 protein affects the susceptibility to Mitoxantrone (PMID 16217747)
- CASC3 mRNA affects the susceptibility to Mitoxantrone (PMID 16044152)
- Palmitic Acid promotes the reaction [Mitoxantrone results in increased activity of CASP3 protein] (PMID 22700542)
- Palmitic Acid promotes the reaction [Mitoxantrone results in increased activity of CASP7 protein] (PMID 22700542)
- CAVIN3 protein affects the susceptibility to Mitoxantrone (PMID 16217747)
- CD55 protein affects the susceptibility to Mitoxantrone (PMID 16217747)
- CD58 protein affects the susceptibility to Mitoxantrone (PMID 16217747)
- CELF2 protein affects the susceptibility to Mitoxantrone (PMID 16217747)
- CEP15 protein affects the susceptibility to Mitoxantrone (PMID 16217747)
- CES2 protein affects the susceptibility to Mitoxantrone (PMID 16217747)
- CHRDL1 protein affects the susceptibility to Mitoxantrone (PMID 16217747)
- CKLF protein affects the susceptibility to Mitoxantrone (PMID 16217747)
- CLNS1A protein affects the susceptibility to Mitoxantrone (PMID 16217747)
- CLU protein affects the susceptibility to Mitoxantrone (PMID 16217747)
- COCH protein affects the susceptibility to Mitoxantrone (PMID 16217747)
- COL11A1 protein affects the susceptibility to Mitoxantrone (PMID 16217747)
- CPVL protein affects the susceptibility to Mitoxantrone (PMID 16217747)
- CREBL2 protein affects the susceptibility to Mitoxantrone (PMID 16217747)
- CSRNP2 mRNA affects the susceptibility to Mitoxantrone (PMID 16044152)
- CTH protein affects the susceptibility to Mitoxantrone (PMID 16217747)
- CXADR protein affects the susceptibility to Mitoxantrone (PMID 16217747)
- DAPK1 protein affects the susceptibility to Mitoxantrone (PMID 16217747)
- DDIT4 protein affects the susceptibility to Mitoxantrone (PMID 16217747)
- DHRS2 protein affects the susceptibility to Mitoxantrone (PMID 16217747)
- DIS3 protein affects the susceptibility to Mitoxantrone (PMID 16217747)
- DUSP4 protein affects the susceptibility to Mitoxantrone (PMID 16217747)
- DYRK2 protein affects the susceptibility to Mitoxantrone (PMID 16217747)
- EGR1 protein affects the susceptibility to Mitoxantrone (PMID 16217747)
- EIF2S1 protein affects the susceptibility to Mitoxantrone (PMID 16217747)
- EIF5A protein affects the susceptibility to Mitoxantrone (PMID 16217747)
- ELAVL4 mRNA affects the susceptibility to Mitoxantrone (PMID 16044152)
- ELOVL5 mRNA affects the susceptibility to Mitoxantrone (PMID 16044152)
- EN2 protein affects the susceptibility to Mitoxantrone (PMID 16217747)
- ENC1 protein affects the susceptibility to Mitoxantrone (PMID 16217747)
- EPB41L2 mRNA affects the susceptibility to Mitoxantrone (PMID 16044152)
- 2-(4-morpholinyl)-8-phenyl-4H-1-benzopyran-4-one inhibits the reaction [ERBB2 results in decreased susceptibility to Mitoxantrone] (PMID 21712253)
- 3-(4-methylphenylsulfonyl)-2-propenenitrile inhibits the reaction [ERBB2 results in decreased susceptibility to Mitoxantrone] (PMID 21712253)
- ERBB2 results in decreased susceptibility to Mitoxantrone (PMID 21712253)
- EVI5 protein affects the susceptibility to Mitoxantrone (PMID 16217747)
- EXTL2 protein affects the susceptibility to Mitoxantrone (PMID 16217747)
- FAM117A protein affects the susceptibility to Mitoxantrone (PMID 16217747)
- Hydrocortisone promotes the reaction [Mitoxantrone results in increased expression of FAS] (PMID 9676859)
- FASN protein results in decreased susceptibility to Mitoxantrone (PMID 18281512)
- Orlistat inhibits the reaction [FASN protein results in decreased susceptibility to Mitoxantrone] (PMID 18281512)
- FDFT1 protein affects the susceptibility to Mitoxantrone (PMID 16217747)
- FLRT3 protein affects the susceptibility to Mitoxantrone (PMID 16217747)
- FNDC3A protein affects the susceptibility to Mitoxantrone (PMID 16217747)
- FOXF2 protein affects the susceptibility to Mitoxantrone (PMID 16217747)
- FYN protein affects the susceptibility to Mitoxantrone (PMID 16217747)
- FZD2 protein affects the susceptibility to Mitoxantrone (PMID 16217747)
- GAGE2A protein affects the susceptibility to Mitoxantrone (PMID 16217747)
- GAGE4 protein affects the susceptibility to Mitoxantrone (PMID 16217747)
- GAGE6 protein affects the susceptibility to Mitoxantrone (PMID 16217747)
- GAGE7 protein affects the susceptibility to Mitoxantrone (PMID 16217747)
- GCH1 protein affects the susceptibility to Mitoxantrone (PMID 16217747)
- GLUL protein affects the susceptibility to Mitoxantrone (PMID 16217747)
- GPX3 protein affects the susceptibility to Mitoxantrone (PMID 16217747)
- GUCY1B1 protein affects the susceptibility to Mitoxantrone (PMID 16217747)
- HDAC4 protein affects the susceptibility to Mitoxantrone (PMID 16217747)
- HLA-DRB5 protein affects the susceptibility to Mitoxantrone (PMID 16217747)
- HMG20B protein affects the susceptibility to Mitoxantrone (PMID 16217747)
- HOXA5 protein affects the susceptibility to Mitoxantrone (PMID 16217747)
- HSPA2 protein affects the susceptibility to Mitoxantrone (PMID 16217747)
- IDH3A protein affects the susceptibility to Mitoxantrone (PMID 16217747)
- IFITM1 protein affects the susceptibility to Mitoxantrone (PMID 16217747)
- IGF1R protein affects the susceptibility to Mitoxantrone (PMID 15499378)
- IGF2BP3 protein affects the susceptibility to Mitoxantrone (PMID 16217747)
- IGFBP3 protein affects the susceptibility to Mitoxantrone (PMID 16217747)
- IGFBP7 protein affects the susceptibility to Mitoxantrone (PMID 16217747)
- IL13RA2 protein affects the susceptibility to Mitoxantrone (PMID 16217747)
- IQGAP1 protein affects the susceptibility to Mitoxantrone (PMID 16217747)
- IRF7 protein affects the susceptibility to Mitoxantrone (PMID 16217747)
- IRX1 mRNA affects the susceptibility to Mitoxantrone (PMID 16044152)
- ISG15 protein affects the susceptibility to Mitoxantrone (PMID 16217747)
- ISG20 protein affects the susceptibility to Mitoxantrone (PMID 16217747)
- Tetradecanoylphorbol Acetate promotes the reaction [Mitoxantrone results in increased expression of JUN mRNA] (PMID 8219202)
- KCNAB2 protein affects the susceptibility to Mitoxantrone (PMID 16217747)
- KRR1 protein affects the susceptibility to Mitoxantrone (PMID 16217747)
- KRT10-AS1 mRNA affects the susceptibility to Mitoxantrone (PMID 16044152)
- LAMA2 mRNA affects the susceptibility to Mitoxantrone (PMID 16044152)
- LAMB1 protein affects the susceptibility to Mitoxantrone (PMID 16217747)
- LAMC1 protein affects the susceptibility to Mitoxantrone (PMID 16217747)
- LBH protein affects the susceptibility to Mitoxantrone (PMID 16217747)
